Curated chemical-gene interactions, Comparative Toxicogenomics Database
Organism: Homo sapiens

The compound results in increased activity of protein:
- CYP2B6, CYP3A4 (PMID 30044681)

The compound results in increased expression of mRNA:
- CYP2B6, CYP3A4 (PMID 30044681)

Interactions in context:
- the compound inhibits the reaction [MYH7 gene mutant form results in decreased expression of ADRB2 mRNA] (PMID 37771571)
- the compound inhibits the reaction [MYH7 gene mutant form results in decreased expression of ATP2A2 mRNA] (PMID 37771571)
- the compound inhibits the reaction [MYH7 gene mutant form results in decreased expression of CACNA1C mRNA] (PMID 37771571)
- CYP2C19 protein results in increased metabolism of the compound (PMID 30044681)
- CYP3A4 protein results in increased metabolism of the compound (PMID 30044681)
- CYP3A5 protein results in increased metabolism of the compound (PMID 30044681)
- the compound inhibits the reaction [MYH7 gene mutant form results in decreased expression of RYR2 mRNA] (PMID 37771571)
- the compound inhibits the reaction [MYH7 gene mutant form results in increased expression of NPPA mRNA] (PMID 37771571)
- the compound inhibits the reaction [MYH7 gene mutant form results in increased expression of NPPB mRNA] (PMID 37771571)
- the compound inhibits the reaction [MYH7 gene mutant form results in increased expression of NPPB protein] (PMID 37771571)

Effects on cell and tissue processes:
- the compound affects cardiac muscle cell contraction, in Induced Pluripotent Stem Cells, Myocytes, Cardiac, Cells, Cultured (PMID 30700234)
- the compound results in increased negative regulation of cardiac muscle contraction, in Induced Pluripotent Stem Cells, Myocytes, Cardiac (PMID 37771571)
- the compound results in decreased positive regulation of cardiac muscle contraction, in Pluripotent Stem Cells, Myocytes, Cardiac (PMID 32531470)
- the compound inhibits the reaction [MYH7 gene mutant form results in increased positive regulation of relaxation of cardiac muscle], in Induced Pluripotent Stem Cells, Myocytes, Cardiac (PMID 37771571)
- the compound inhibits the reaction [MYH7 gene mutant form affects regulation of cardiac muscle cell action potential], in Induced Pluripotent Stem Cells, Myocytes, Cardiac (PMID 37771571)

Compound: MYK-461 (MeSH C000605992)
